Organism: Synechococcus sp. (strain CC9902)

Sub-pathway: (S)-tetrahydrodipicolinate from L-aspartate
Step 3 of 4: 4-hydroxy-tetrahydrodipicolinate synthase, gene dapA (Syncc9902_0065), UniProt Q3B0T8, EC 4.3.3.7
  L-aspartate 4-semialdehyde + pyruvate = (2S,4S)-4-hydroxy-2,3,4,5-tetrahydrodipicolinate + H2O + H(+) [RHEA:34171]
  Location: Cytoplasm
  Function: Catalyzes the condensation of (S)-aspartate-beta-semialdehyde [(S)-ASA] and pyruvate to 4-hydroxy-tetrahydrodipicolinate (HTPA).
  Evidence for the pathway: by sequence model
Step 4 of 4: 4-hydroxy-tetrahydrodipicolinate reductase, gene dapB (Syncc9902_0826), UniProt Q3AYN5, EC 1.17.1.8
  (S)-2,3,4,5-tetrahydrodipicolinate + NAD(+) + H2O = (2S,4S)-4-hydroxy-2,3,4,5-tetrahydrodipicolinate + NADH + H(+) [RHEA:35323]
  (S)-2,3,4,5-tetrahydrodipicolinate + NADP(+) + H2O = (2S,4S)-4-hydroxy-2,3,4,5-tetrahydrodipicolinate + NADPH + H(+) [RHEA:35331]
  Location: Cytoplasm
  Evidence for the pathway: by sequence model

Sub-pathway: LL-2,6-diaminopimelate from (S)-tetrahydrodipicolinate (aminotransferase route)
Step 1 of 1: LL-diaminopimelate aminotransferase, gene dapL (Syncc9902_2031), UniProt Q3AW44, EC 2.6.1.83
  (2S,6S)-2,6-diaminopimelate + 2-oxoglutarate = (S)-2,3,4,5-tetrahydrodipicolinate + L-glutamate + H2O + H(+) [RHEA:23988]
  Cofactors: pyridoxal 5'-phosphate
  Function: Involved in the synthesis of meso-diaminopimelate (m-DAP or DL-DAP), required for both lysine and peptidoglycan biosynthesis. Catalyzes the direct conversion of tetrahydrodipicolinate to LL-diaminopimelate.
  Evidence for the pathway: by sequence model

Pathway: L-lysine biosynthesis via DAP pathway (amino-acid biosynthesis) in Synechococcus sp. (strain CC9902).
